Medium-Chain-Acyl-ACPs (cpd36564) in ModelSEED biochemistry

formula C20H35N3O9PR3S, charge 0; SMILES *CCCCCC(=O)SCCNC(=O)CCNC(=O)[C@H](O)C(C)(C)COP(=O)([O-])OC[C@H]([NH2+]*)C(*)=O

Synonyms: a medium-chain acyl-[acp]; a medium-chain fatty acyl-[acp]

MetaCyc Medium-Chain-Acyl-ACPs

Formed in:
- ATP + ACP + Medium-chain-fatty-acids <=> PPi + AMP + Medium-Chain-Acyl-ACPs (rxn47901)
Consumed in:
- H+ + Malonyl-acyl-carrierprotein- + Medium-Chain-Acyl-ACPs <=> CO2 + ACP + 3-Oxoacyl-[acyl-carrier protein] (rxn57537)
- H2O + Medium-Chain-Acyl-ACPs <=> H+ + ACP + Medium-chain-fatty-acids (rxn58170)